L-lysine biosynthesis via DAP pathway in Brachyspira hyodysenteriae (strain ATCC 49526 / WA1)

Class: Amino-acid biosynthesis

Sub-pathway: (S)-tetrahydrodipicolinate from L-aspartate
Step 3 of 4: 4-hydroxy-tetrahydrodipicolinate synthase, gene dapA (BHWA1_01388), UniProt C0R176, EC 4.3.3.7
  L-aspartate 4-semialdehyde + pyruvate = (2S,4S)-4-hydroxy-2,3,4,5-tetrahydrodipicolinate + H2O + H(+) [RHEA:34171]
  Location: Cytoplasm
  Evidence for the pathway: by sequence model
Step 4 of 4: 4-hydroxy-tetrahydrodipicolinate reductase, gene dapB (BHWA1_01387), UniProt C0R175, EC 1.17.1.8
  (S)-2,3,4,5-tetrahydrodipicolinate + NAD(+) + H2O = (2S,4S)-4-hydroxy-2,3,4,5-tetrahydrodipicolinate + NADH + H(+) [RHEA:35323]
  (S)-2,3,4,5-tetrahydrodipicolinate + NADP(+) + H2O = (2S,4S)-4-hydroxy-2,3,4,5-tetrahydrodipicolinate + NADPH + H(+) [RHEA:35331]
  Location: Cytoplasm
  Function: Catalyzes the conversion of 4-hydroxy-tetrahydrodipicolinate (HTPA) to tetrahydrodipicolinate.
  Evidence for the pathway: by sequence model

Sub-pathway: DL-2,6-diaminopimelate from LL-2,6-diaminopimelate
Step 1 of 1: Diaminopimelate epimerase, gene dapF (BHWA1_00918), UniProt C0QZX1, EC 5.1.1.7
  (2S,6S)-2,6-diaminopimelate = meso-2,6-diaminopimelate [RHEA:15393]
  Location: Cytoplasm
  Evidence for the pathway: by sequence model
